MNXR176909: methylsterol monooxygenase

Reaction: 4alpha-hydroxymethyl-4beta-methyl-5alpha-cholest-7-en-3beta-ol (MNXM1370954) + NAD(P)H (MNXM162231) + O2 (MNXM735438) = NAD(P) (MNXM137) + 3beta-hydroxy-4beta-methyl-5alpha-cholest-7-ene-4alpha-carbaldehyde (MNXM726155) + 2 H2O (WATER)
Not balanced or not checked.
Compounds:
- 4alpha-hydroxymethyl-4beta-methyl-5alpha-cholest-7-en-3beta-ol (MNXM1370954; chebi:146140), C29H50O2, charge 0, SMILES CC(C)CCC[C@@H](C)[C@H]1CC[C@H]2C3=CC[C@H]4[C@](C)(CO)[C@@H](O)CC[C@]4(C)[C@H]3CC[C@]12C
- NAD(P)H (MNXM162231; metacycM:NADH-P-OR-NOP), C21H26N7O14P2*, charge -2, SMILES [*]O[C@@H]1[C@H](O)[C@@H](COP(=O)([O-])OP(=O)([O-])OC[C@H]2O[C@@H](N3C=CCC(C(N)=O)=C3)[C@H](O)[C@@H]2O)O[C@H]1N1C=NC2=C1N=CN=C2N
- O2 (MNXM735438; chebi:15379), O2, charge 0, SMILES O=O
- NAD(P) (MNXM137; metacycM:NAD-P-OR-NOP), C21H25N7O14P2*, charge -1, SMILES [*]O[C@@H]1[C@H](O)[C@@H](COP(=O)([O-])OP(=O)([O-])OC[C@H]2O[C@@H]([N+]3=CC=CC(C(N)=O)=C3)[C@H](O)[C@@H]2O)O[C@H]1N1C=NC2=C(N)N=CN=C21
- 3beta-hydroxy-4beta-methyl-5alpha-cholest-7-ene-4alpha-carbaldehyde (MNXM726155; chebi:16286), C29H48O2, charge 0, SMILES CC(C)CCC[C@@H](C)[C@H]1CC[C@H]2C3=CC[C@H]4[C@](C)(C=O)[C@@H](O)CC[C@]4(C)[C@H]3CC[C@]12C
- H2O (WATER; mnx:WATER), H2O, charge 0, SMILES [H]O[H]
EC numbers: 1.14.13.72 (Transferred entry: 1.14.18.9)

The same reaction in each source database:
- ModelSEED rxn24146 (methylsterol monooxygenase; 4,4-dimethyl-5alpha-cholest-7-en-3beta-ol,NAD(P)H:oxygen oxidoreductase (hydroxylating); 4,4-dimethyl-5alpha-cholest-7-en-3beta-ol,hydrogen-donor:oxygen oxidoreductase (hydroxylating); 4-methylsterol oxidase; RXN-6271.c; methylsterol hydroxylase): O2 + H+ + 4beta-Hydroxymethyl-4alpha-methyl-5alpha-cholest-7-en-3beta-ol + NADH-P-OR-NOP = 2 H2O + 3beta-Hydroxy-4beta-methyl-5alpha-cholest-7-ene-4alpha-carbaldehyde + NAD-P-OR-NOP
- ModelSEED rxn38403 (4-methylsterol oxidase; 4,4-dimethyl-5alpha-cholest-7-en-3beta-ol,NAD(P)H:oxygen oxidoreductase (hydroxylating); 4,4-dimethyl-5alpha-cholest-7-en-3beta-ol,hydrogen-donor:oxygen oxidoreductase (hydroxylating); RXN-6271.r; methylsterol hydroxylase; methylsterol monooxygenase): O2 + H+ + 4beta-Hydroxymethyl-4alpha-methyl-5alpha-cholest-7-en-3beta-ol + NADH-P-OR-NOP = 2 H2O + 3beta-Hydroxy-4beta-methyl-5alpha-cholest-7-ene-4alpha-carbaldehyde + NAD-P-OR-NOP
